MNXR112893: long-chain-primary-alcohol:NADP+ oxidoreductase (CoA-acylating)

Reaction: a long-chain fatty acyl-CoA (MNXM146118) + 2 NADPH (MNXM738702) = 2 NADP(+) (MNXM5) + CoA (MNXM727276) + Primary alcohol (MNXM730356)
Not balanced or not checked.
Compounds:
- a long-chain fatty acyl-CoA (MNXM146118; chebi:83139), C22H31N7O17P3S*, charge -4, SMILES [*]C(=O)SCCNC(=O)CCNC(=O)[C@H](O)C(C)(C)COP(=O)([O-])OP(=O)([O-])OC[C@H]1O[C@@H](N2C=NC3=C2N=CN=C3N)[C@H](O)[C@@H]1OP(=O)([O-])[O-]
- NADPH (MNXM738702; chebi:57783), C21H26N7O17P3, charge -4, SMILES NC(=O)C1=CN([C@@H]2O[C@H](COP(=O)([O-])OP(=O)([O-])OC[C@H]3O[C@@H](N4C=NC5=C4N=CN=C5N)[C@H](OP(=O)([O-])[O-])[C@@H]3O)[C@@H](O)[C@H]2O)C=CC1
- NADP(+) (MNXM5; chebi:58349), C21H25N7O17P3, charge -3, SMILES NC(=O)C1=CC=C[N+]([C@@H]2O[C@H](COP(=O)([O-])OP(=O)([O-])OC[C@H]3O[C@@H](N4C=NC5=C4N=CN=C5N)[C@H](OP(=O)([O-])[O-])[C@@H]3O)[C@@H](O)[C@H]2O)=C1
- CoA (MNXM727276; chebi:57287), C21H32N7O16P3S, charge -4, SMILES CC(C)(COP(=O)([O-])OP(=O)([O-])OC[C@H]1O[C@@H](N2C=NC3=C2N=CN=C3N)[C@H](O)[C@@H]1OP(=O)([O-])[O-])[C@@H](O)C(=O)NCCC(=O)NCCS
- Primary alcohol (MNXM730356; keggC:C00226), CH3O*, charge 0, SMILES [*]CO
EC numbers: 1.2.1.84 (alcohol-forming fatty acyl-CoA reductase (NADPH))

The same reaction in each source database:
- KEGG R09470 (long-chain-primary-alcohol:NADP+ oxidoreductase (CoA-acylating)): Long-chain acyl-CoA + 2 NADPH + 2 H+ <=> Primary alcohol + 2 NADP+ + CoA
